Activation of PPARγ leads to Increased , Fatty acid synthesis and transport
Key event relationship 3816, AOP-Wiki
Upstream event: Activation of PPARγ
Downstream event: Increased , Fatty acid synthesis and transport

Part of:
- Binding and activation of AhR/PPARγ lead to lipid metabolism disorders (AOP 646)